GLUTATHIONE METABOLISM in Cricetulus griseus
Subsystem of iCHOv1, a genome-scale metabolic model of Cricetulus griseus. It holds 16 reactions and 14 genes.

reaction | equation | compartment | EC | gene rule | PMID
GTHPe: Glutathione peroxidase | 2 Reduced glutathione + Hydrogen peroxide → Oxidized glutathione + 2 H2O | extracellular space | 1.11.1.9 | Gpx5 or Gpx3 | -
GGTAe2: Gamma glutamyltransferase | Reduced glutathione + H2O ⇌ Cys Gly + L-Glutamate | extracellular space | 3.4.19.13 | - | -
AMPTASECGe: Alanyl aminopeptidase (cys-gly) (e) | Cys Gly + H2O → L-Cysteine + Glycine | extracellular space | 3.4.11.2, 3.4.13.18, 3.4.11.23, 3.4.11.1, 3.4.13.- | Anpep | -
AMPTASECG: Alanyl aminopeptidase (cys-gly) | Cys Gly + H2O → L-Cysteine + Glycine | cytosol | 3.4.11.2, 3.4.13.18, 3.4.11.23, 3.4.11.1, 3.4.13.- | Anpep | -
GLUCYS: Gamma-glutamylcysteine synthetase | ATP + L-Cysteine + L-Glutamate → ADP + Gamma-L-Glutamyl-L-cysteine + H+ + Phosphate | cytosol | 6.3.2.2 | Gclc and Gclm | -
GTHS: Glutathione synthetase | ATP + Gamma-L-Glutamyl-L-cysteine + Glycine → ADP + Reduced glutathione + H+ + Phosphate | cytosol | 6.3.2.3 | Gss | -
GTHPi: Glutathione peridoxase | 2 Reduced glutathione + Hydrogen peroxide → Oxidized glutathione + 2 H2O | cytosol | 1.11.1.9 | Gpx2 or Gpx1 or Gpx4 or Gpx7 | -
GDR: Glutathione-disulfide reductase | Oxidized glutathione + H+ + NADH ⇌ 2 Reduced glutathione + NAD+ | cytosol | 1.8.1.7 | - | -
GTHRDt: Glutathione transport into mitochondria | ATP [cytosol] + Reduced glutathione [cytosol] + H2O [cytosol] → ADP [cytosol] + Reduced glutathione [mitochondria] + H+ [cytosol] + Phosphate [cytosol] | several | - | - | -
GTHPm: Glutathione peroxidase  mitochondria | 2 Reduced glutathione + Hydrogen peroxide → Oxidized glutathione + 2 H2O | mitochondria | 1.11.1.9 | Gpx4 | -
GDRm: Glutathione-disulfide reductase, mitochondria | Oxidized glutathione + H+ + NADH ⇌ 2 Reduced glutathione + NAD+ | mitochondria | 1.8.1.7 | Gsr | -
GTMLTe: G-glutamyltransferase (e) | L-Alanine [cytosol] + Reduced glutathione [cytosol] → Cys Gly [extracellular space] + 5 L Glutamyl L alanine [extracellular space] | several | - | Ggt1 | -
GGLUCT: Gamma-glutamylcyclotransferase | 5 L Glutamyl L alanine [extracellular space] → 5-Oxoproline [cytosol] + L-Alanine [cytosol] | several | - | Ggct | -
OPAH: 5-Oxoproline amidohydrolase (ATP-hydrolysing) (ir) | 5-Oxoproline + ATP + 2 H2O → ADP + L-Glutamate + H+ + Phosphate | cytosol | 3.5.2.9 | Oplah | -
GTHRDH_syn: Glutathione hydralase (periplasmic) | Reduced glutathione + H2O → Cys Gly + L-Glutamate | cytosol | 3.4.19.13 | - | -
r0568: (5-L-Glutamyl)-L-amino-acid 5-glutamyltransferase (cyclizing) Glutathione metabolism EC:2.3.2.4 | Gamma-L-Glutamyl-L-cysteine → 5-Oxoproline + L-Cysteine | cytosol | 2.3.2.4 | - | -

Genes: Anpep, Ggct, Gclc, Gclm, Gpx2, Gpx1, Gpx4, Gpx7, Gpx5, Gpx3, Gss, Ggt1, Oplah, Gsr